Organism: Homo sapiens

Components:
1. WASHC5 (WASH complex subunit 5, UniProt Q12768)
2. WASHC4 (WASH complex subunit 4, UniProt Q2M389)
3. WASH6P (WAS protein family homolog 6, UniProt Q9NQA3)
4. WASHC3 (WASH complex subunit 3, UniProt Q9Y3C0)
5. WASHC2C (WASH complex subunit 2C, UniProt Q9Y4E1)

Disease: Mental retardation, autosomal recessive 43 (MRT43): A disorder characterized by significantly below average general intellectual functioning associated with impairments in adaptive behavior and manifested during the developmental period. This condition is linked to mutation of WASHC4 protein and destabilization of the WASH complex.
hu.MAP: huMAP3_05454.1
Evidence: biological system reconstruction evidence based on inference from background scientific knowledge used in manual assertion (ECO:0005547)
References: PMID 18159949, PMID 23721880

Complex: WASH complex, variant WASH6P/WASHC2C
Complex Portal accession: CPX-1171
Also called: WASP and Scar homologue complex; SHRC; WASH regulatory complex

Acts as a nucleation-promoting factor to stimulate the Arp2/3 complex to mediate actin polymerisation and create patches of actin filaments on early endosomes that may be involved in the production and/or scission of endosomal tubules. The complex is required for the trafficking of specific proteins as actin filaments also mediate myosin-driven short-range movement of proteins within endosomal compartments. The WASH complex is recruited to endosomes by the retromer complex. WASH genes duplicated to multiple chromosomal ends during evolution, and the WASH repertoire of humans, and therefore the number of complex variants, may vary among individuals.

Properties: The complex is maintained in an inactive conformation through inter- and intramolecular interactions that can be disrupted by specific signal inputs leading to release of the inhibited VCA domain of WASH6P and subsequent activity towards Arp2/3.

Gene Ontology: early endosome membrane (GO:0031901); WASH complex (GO:0071203); regulation of Arp2/3 complex-mediated actin nucleation (GO:0034315); endosomal transport (GO:0016197)